Kinase or kinase group: PKC epsilon
Species: Homo sapiens
Database: Phospho.ELM

Substrates and sites (10):
- GABRG2 (gamma-aminobutyric acid type A receptor subunit gamma2): S366 LHYFVSNRKPSKDKDKKKKNP; PMID 17875639
- GJA1 (gap junction protein alpha 1): S368 IVDQRPSSRASSRASSRPRPD; PMID 15534005
- IQGAP1 (IQ motif containing GTPase activating protein 1): S1443 KTPDKMKKSKSVKEDSNLTLQ; PMID 15355962
- KRT18 (keratin 18): S53 GSRISVSRSTSFRGGMGSGGL; PMID 7523419, 1374067
- MET (MET proto-oncogene, receptor tyrosine kinase): S985 VHTPHLDRLVSARSVSPTTEM; PMID 15075332
- PPP1R14A (protein phosphatase 1 regulatory inhibitor subunit 14A): T38 GGLQKRHARVTVKYDRRELQR; PMID 15003508
- PRKCE (protein kinase C epsilon): S729 QINQEEFKGFSYFGEDLMP; PMID 11964154
- RPS6KB2 (ribosomal protein S6 kinase B2): S473 PIRPPSGTKKSKRGRGRPGR; PMID 12529391
- SLC4A3 (solute carrier family 4 member 3): S67 WDPEKPSRSYSERDFEFHRHT; PMID 11739292
- TNNI3 (troponin I3, cardiac type): S44 HAKKKSKISASRKLQLKTLLL; PMID 12551921
